Category: ANNEXIN
Organism: Homo sapiens
Source: CellChatDB, pathway

Members (5):
1. ANXA1, FPR1, FPR2, FPR3, MT-RNR2